Text mining of the figure suggests these Homo sapiens genes: CASP12, CASP5, CASP8, MAPK8, CASP9, CASP6, CASP7, CASP1, CASP4, MAPK9, CASP10, MAPK10, CASP3, CASP14, CASP2

Caption: Role of parasite Pfs47 in evasion from mosquito JNK-mediated immune responses. Ookinete invasion by NF54 (WT) P. falciparum parasites results in the suppression of JNK activation, ultimately leading to increased parasite survival. In the absence of Pfs47 (Pfs47 KO), ookinete invasion activates the JNK pathway. Downstream events including caspase activation and epithelial nitration effectively “mark” invading parasites for recognition and lysis by the mosquito complement-like system.
Paper: Malaria parasite Pfs47 disrupts JNK signaling to escape mosquito immunity. Ryan C. Smith, et al. Proc Natl Acad Sci U S A. 2015 Feb 3;112(5):1250-1251. PMC4321270, Fig. 1
Pathway figure: Role of parasite Pfs47 in evasion from mosquito JNK-mediated immune responses
